MNXR104805: NAD(P) transhydrogenase

Reaction: 2 PMF [side 1] + NADH [side 2] + NADP(+) [side 2] = 2 PMF [side 2] + NADPH [side 2] + NAD(+) [side 2]
Mass and charge balanced. Transport between compartments.
EC numbers: 1.6.1.1 (NAD(P)(+) transhydrogenase (Si-specific))

The same reaction in each source database:
- BiGG THD2 (NAD(P) transhydrogenase): 2 H+ [cytosol] + Nicotinamide adenine dinucleotide [cytosol] + Nicotinamide adenine dinucleotide phosphate - reduced [cytosol] = Nicotinamide adenine dinucleotide - reduced [cytosol] + Nicotinamide adenine dinucleotide phosphate [cytosol] + 2 H+ [extracellular]
- BiGG THD2pp (NAD(P) transhydrogenase (periplasm)): 2 H+ [cytosol] + Nicotinamide adenine dinucleotide [cytosol] + Nicotinamide adenine dinucleotide phosphate - reduced [cytosol] = Nicotinamide adenine dinucleotide - reduced [cytosol] + Nicotinamide adenine dinucleotide phosphate [cytosol] + 2 H+ [periplasm]
- ModelSEED rxn09295 (NAD(P) transhydrogenase (periplasm); NAD(P) transhydrogenase; THD2pp; nad(p)(+) transhydrogenase (ab-specific)): NADH [inside] + NADP [inside] + 2 H+ [outside] = NAD [inside] + NADPH [inside] + 2 H+ [inside]
- ModelSEED rxn10125 (NAD(P) transhydrogenase; THD2; nad(p)(+) transhydrogenase (ab-specific)): NADH [inside] + NADP [inside] + 2 H+ [outside] = NAD [inside] + NADPH [inside] + 2 H+ [inside]
- VMH THD2: Nicotinamide adenine dinucleotide phosphate [cytosol] + Nicotinamide adenine dinucleotide - reduced [cytosol] + 2 h [extracellular] => Nicotinamide adenine dinucleotide phosphate - reduced [cytosol] + 2 h [cytosol] + Nicotinamide adenine dinucleotide [cytosol]
- VMH THD2pp: Nicotinamide adenine dinucleotide phosphate [cytosol] + Nicotinamide adenine dinucleotide - reduced [cytosol] + 2 h [periplasm] => Nicotinamide adenine dinucleotide phosphate - reduced [cytosol] + 2 h [cytosol] + Nicotinamide adenine dinucleotide [cytosol]
